phenylacetaldehyde dehydrogenase
Rhea reaction RHEA:21392

Enzyme classification: EC 1.2.1.39, phenylacetaldehyde dehydrogenase
Equation: 2-phenylacetaldehyde + NAD(+) + H2O = 2-phenylacetate + NADH + 2 H(+)
Left side:
- 2-phenylacetaldehyde [phenylacetaldehyde]: CHEBI:16424; formula C8H8O, charge 0; SMILES O=CCc1ccccc1
- NAD(+) [NAD(1−)]: CHEBI:57540; formula C21H26N7O14P2, charge -1; SMILES NC(=O)c1ccc[n+]([C@@H]2O[C@H](COP(=O)([O-])OP(=O)([O-])OC[C@H]3O[C@@H](n4cnc5c(N)ncnc54)[C@H](O)[C@@H]3O)[C@@H](O)[C@H]2O)c1
- H2O [water]: CHEBI:15377; formula H2O, charge 0; SMILES O
Right side:
- 2-phenylacetate [phenylacetate]: CHEBI:18401; formula C8H7O2, charge -1; SMILES O=C([O-])Cc1ccccc1
- NADH [NADH(2−)]: CHEBI:57945; formula C21H27N7O14P2, charge -2; SMILES NC(=O)C1=CN([C@@H]2O[C@H](COP(=O)([O-])OP(=O)([O-])OC[C@H]3O[C@@H](n4cnc5c(N)ncnc54)[C@H](O)[C@@H]3O)[C@@H](O)[C@H]2O)C=CC1
- 2 x H(+) [hydron]: CHEBI:15378; formula H, charge 1; SMILES [H+]
Reaction SMILES (left to right): [H]C(=O)CC1=CC=CC=C1.NC(=O)C1=CC=C[N+]([C@@H]2O[C@H](COP(=O)([O-])OP(=O)([O-])OC[C@H]3O[C@@H](N4C=NC5=C4N=CN=C5N)[C@H](O)[C@@H]3O)[C@@H](O)[C@H]2O)=C1.[H]O[H]>>O=C([O-])CC1=CC=CC=C1.NC(=O)C1=CN([C@@H]2O[C@H](COP(=O)([O-])OP(=O)([O-])OC[C@H]3O[C@@H](N4C=NC5=C4N=CN=C5N)[C@H](O)[C@@H]3O)[C@@H](O)[C@H]2O)C=CC1.[H+].[H+]
Status: approved, chemically balanced.
Gene Ontology function: GO:0008957 phenylacetaldehyde dehydrogenase (NAD+) activity
Cross-references: EcoCyc PHENDEHYD-RXN; MetaCyc PHENDEHYD-RXN; KEGG R02536
Specific form of: an aldehyde + NAD(+) + H2O = a carboxylate + NADH + 2 H(+) (RHEA:16185)

Enzymes curated in Swiss-Prot (4 proteins, 4 organisms):
- Antirrhinum majus (Garden snapdragon): BALDH, Benzaldehyde dehydrogenase, mitochondrial (C7A2A0; physiological direction left-to-right; experimental; PMID:19292760)
- Aromatoleum aromaticum (strain DSM 19018 / LMG 30748 / EbN1) (Azoarcus sp. (strain EbN1)): aorB, Aldehyde oxidoreductase tungsten-binding subunit AorB (Q5P143; experimental; PMID:30766522)
- Pseudomonas fluorescens: styD, Phenylacetaldehyde dehydrogenase (O06837; experimental; PMID:9172343)
- Escherichia coli (strain K12): feaB, Phenylacetaldehyde dehydrogenase (P80668)

Literature: PMID:28153386, PMID:9172343, PMID:33106986
